Organism: Neurospora crassa (strain ATCC 24698 / 74-OR23-1A / CBS 708.71 / DSM 1257 / FGSC 987)

Member: 3-ketodihydrosphingosine reductase gsl-3, gene gsl-3, UniProt Q7RZR2, EC 1.1.1.102
  3-oxosphinganine + NADPH + H(+) => sphinganine + NADP(+) [RHEA:22640]
  Location: Endoplasmic reticulum membrane; Single-pass membrane protein
  Function: Catalyzes the reduction of 3'-oxosphinganine (3-ketodihydrosphingosine/KDS) to sphinganine (dihydrosphingosine/DHS), the second step of de novo sphingolipid biosynthesis.

Pathway: sphingolipid metabolism (lipid metabolism) in Neurospora crassa (strain ATCC 24698 / 74-OR23-1A / CBS 708.71 / DSM 1257 / FGSC 987).
